Purine nucleotide biosynthesis in Escherichia coli (strain K12 / MC4100 / BW2952)

Class: Purine metabolism

Regulator: HTH-type transcriptional repressor PurR, gene purR (BWG_1474), UniProt C4ZYC2
  Function: Is the main repressor of the genes involved in the de novo synthesis of purine nucleotides, regulating purB, purC, purEK, purF, purHD, purL, purMN and guaBA expression. PurR is allosterically activated to bind its cognate DNA by binding the purine corepressors, hypoxanthine or guanine, thereby effecting transcription repression.
